MNXR178983: TRANS-RXNAVI-26732.ce.brachyexp.CPD0-1050_CPD0-1050

Reaction: H(+) (MNXM1) [side 1] + ADP (MNXM40333) [side 1] + octyl alpha-D-mannopyranoside (MNXM65379) [side 1] + phosphate (MNXM9) [side 1] = ATP (MNXM3) [side 1] + octyl alpha-D-mannopyranoside (MNXM65379) [side 2] + H2O (WATER) [side 1]
Mass and charge balanced. Transport between compartments.

The same reaction in each source database:
- ModelSEED rxn29763 (TRANS-RXNAVI-26732.ce.brachyexp.CPD0-1050_CPD0-1050): H2O [inside] + ATP [inside] + Manp-alpha-octyl [outside] = ADP [inside] + Phosphate [inside] + H+ [inside] + Manp-alpha-octyl [inside]
